Jak2: innate immunity interactions
Curated in InnateDB. Organism: Mus musculus.

BTK physically interacts with Jak2 (physical interaction). coimmunoprecipitation, fibroblast, kidney, PMID 15007095
CSF2RB physically interacts with Jak2 (physical interaction). coimmunoprecipitation, epithelial cell, ovary, PMID 8007942
Complex of 3 interactors (physical association). anti bait coimmunoprecipitation, PMID 7499280
Complex of 3 interactors (physical association). anti bait coimmunoprecipitation, PMID 7559603
Complex of 3 interactors (physical association). pull down, lymphocyte, bone marrow cell line, PMID 9573010
DNAJA3 interacts with Jak2 (physical association). two hybrid, PMID 11679576
EPOR physically interacts with Jak2 (physical interaction). coimmunoprecipitation, epithelial cell, ovary, PMID 8007942
Elp2 physically interacts with Jak2 (physical interaction). coimmunoprecipitation, myeloblast, myelocytic leukemia cell line, PMID 10954736
Epor physically interacts with Jak2 (physical interaction). coimmunoprecipitation, lymphocyte, bone marrow cell line, PMID 8068943; in-gel kinase assay, lymphoblast, bone marrow cell line, PMID 8068943; coimmunoprecipitation, pro-B cell, peripheral blood, PMID 10882725; coimmunoprecipitation, T cell, T-lymphocyte cell line, PMID 7781605; affinity chromatography technology, PMID 8343951
Epor physically interacts with Jak2 (physical interaction; Jak2 as enzyme, Epor as enzyme target). coimmunoprecipitation, lymphocyte, bone marrow cell line, PMID 8068943; in-gel kinase assay, lymphoblast, bone marrow cell line, PMID 8068943; coimmunoprecipitation, pro-B cell, peripheral blood, PMID 10882725; coimmunoprecipitation, T cell, T-lymphocyte cell line, PMID 7781605; affinity chromatography technology, PMID 8343951
IFNGR2 physically interacts with Jak2 (physical interaction). anti tag coimmunoprecipitation, lymphocyte, hybridoma cell line, PMID 9001223
IL23R interacts with Jak2 (physical association). anti tag coimmunoprecipitation, pro-B cell, peripheral blood, PMID 12023369
Il3ra physically interacts with Jak2 (physical interaction). coimmunoprecipitation, pro-B cell, peripheral blood, PMID 15988755
Irs2 physically interacts with Jak2 (physical interaction). protein kinase assay, fibroblast, PMID 9492017
Jak2 interacts with Crlf2 (physical association). anti tag coimmunoprecipitation, pro-B cell, peripheral blood, PMID 10872831; affinity chromatography technology, PMID 10872831; anti bait coimmunoprecipitation, PMID 20974963
Jak2 interacts with Fcer1g (physical association). anti tag coimmunoprecipitation, epithelial cell, embryonic kidney cell line, PMID 24608040
Jak2 interacts with Grb2 (physical association). anti bait coimmunoprecipitation, PMID 7499280
Jak2 interacts with Il6st (physical association). anti bait coimmunoprecipitation, PMID 7499280
Jak2 interacts with Irs1 (physical association). anti bait coimmunoprecipitation, kidney, PMID 7544789
Jak2 physically interacts with Csf2rb (physical interaction). coimmunoprecipitation, pro-B cell, peripheral blood, PMID 15988755
Jak2 physically interacts with Jak1 (physical interaction; Jak1 as enzyme, Jak2 as enzyme target). in-gel kinase assay, kidney, PMID 12351625
Jak2 physically interacts with Jak2 (physical interaction; Jak2 as enzyme, Jak2 as enzyme target). in-gel kinase assay, PMID 7657660; in-gel kinase assay, myelocytic leukemia cell line, PMID 8134389; in-gel kinase assay, lymphocyte, bone marrow cell line, PMID 8068943; in-gel kinase assay, epithelial cell, embryonic kidney cell line, PMID 15121872; unspecified method, PMID 9442080; enzymatic study, PMID 9363897
Jak2 physically interacts with Ptk2b (physical interaction). coimmunoprecipitation, fibroblast, PMID 10228162
Jak2 physically interacts with Ptpn6 (physical interaction). coimmunoprecipitation, pituitary gland tumor cell line, PMID 10545526; unspecified method, PMID 8943354
Jak2 physically interacts with Socs3 (physical interaction). coimmunoprecipitation, pro-B cell, peripheral blood, PMID 10882725; coimmunoprecipitation, pituitary gland tumor cell line, PMID 10545526; pull down, PMID 23454976
Jak2 physically interacts with Stat5a (physical interaction). anti tag coimmunoprecipitation, PMID 9575217
Jak2 physically interacts with Stat5b (physical interaction). anti tag coimmunoprecipitation, PMID 9575217; enzymatic study, PMID 12456798
Lyn interacts with Jak2 (physical association). far western blotting, lymphocyte, bone marrow cell line, PMID 9573010
PTPN11 physically interacts with Jak2 (physical interaction). coimmunoprecipitation, fibrosarcoma cell line, PMID 9794795
Phosphorylation of Jak2 by PTPRC (dephosphorylation; PTPRC as enzyme, Jak2 as enzyme target). dephosphorylation reaction, mononuclear cell, bone marrow, PMID 11201744
Phosphorylation of Jak2 by Lyn (phosphorylation; Lyn as enzyme, Jak2 as enzyme target). protein kinase assay, fibroblast, kidney, PMID 15007095
Phosphorylation of Jak2 by Jak2 (phosphorylation; Jak2 as enzyme, Jak2 as enzyme target). protein kinase assay, PMID 12456798
Phosphorylation of Jak2 by Jak3 (phosphorylation; Jak3 as enzyme, Jak2 as enzyme target). in-gel kinase assay, kidney, PMID 12351625
Phosphorylation of Stat5b by Jak2 (phosphorylation; Jak2 as enzyme, Stat5b as enzyme target). protein kinase assay, PMID 12456798
Phosphorylation of STAT1 by Jak2 (phosphorylation; Jak2 as enzyme, STAT1 as enzyme target). in-gel kinase assay, epithelial cell, ovary, PMID 7657660
Phosphorylation of STAT4 by Jak2 (phosphorylation; Jak2 as enzyme, STAT4 as enzyme target). protein kinase assay, epithelial cell, ovary, PMID 12805384
Phosphorylation of BTK by Jak2 (phosphorylation; BTK as enzyme target, Jak2 as enzyme). protein kinase assay, fibroblast, kidney, PMID 15007095
SIRPA interacts with Jak2 (physical association). coimmunoprecipitation, fibroblast, kidney, PMID 9507023
Slc40a1 interacts with Jak2 (physical association). coimmunoprecipitation, macrophage, bone marrow, PMID 20530874; anti bait coimmunoprecipitation, PMID 19234114
Socs1 physically interacts with Jak2 (physical interaction). anti tag coimmunoprecipitation, embryonic fibroblast cell line, PMID 15522878; anti tag coimmunoprecipitation, kidney cell line, PMID 18508766; coimmunoprecipitation, PMID 9869640; unspecified method, PMID 9202126; two hybrid, PMID 10679268
Syp physically interacts with Jak2 (physical interaction). coimmunoprecipitation, fibroblast, PMID 7559603